A biochemical reaction

## Equation
Octopine + NAD+ + H2O <=> L-Arginine + Pyruvate + NADH + H+

## Compounds
  H2O (C00001, H2O)
  NAD+ (C00003, C21H28N7O14P2)
  NADH (C00004, C21H29N7O14P2)
  Pyruvate (C00022, C3H4O3)
  L-Arginine (C00062, C6H14N4O2)
  H+ (C00080, H)
  Octopine (C04137, C9H18N4O4)

## Substrate-product pairs
  NAD+ / NADH (RC00001)
  L-Arginine / Octopine (RC00283)
  Pyruvate / Octopine (RC00581)

## Pathways
  Arginine and proline metabolism (map00330)
  Metabolic pathways (map01100)

This reaction is N2-(D-1-carboxyethyl)-L-arginine:NAD+ oxidoreductase (L-arginine-forming).
KEGG reaction R00562

## Enzymes
  D-octopine dehydrogenase (EC 1.5.1.11)

## Orthologs
  D-octopine dehydrogenase (ODH1, K23233)

## Cross-references
  RHEA: 16288
